A KEGG ortholog group

Diseases:
  Hereditary sensory and autonomic neuropathy (H00265)
  Medulloblastoma (H01667)
  Familial dysautonomia (H01987)

Functional classification:
  KEGG Orthology (KO) > Brite Hierarchies > Protein families: genetic information processing > Transfer RNA biogenesis
  Transfer RNA biogenesis > Eukaryotic type > tRNA modification factors > Elongator complex

Name of this ortholog: elongator complex protein 1
KEGG ortholog K11373
Symbol: ELP1, IKI3, IKBKAP

Genes in model organisms:
  Homo sapiens (human): ELP1
  Mus musculus (house mouse): Elp1
  Drosophila melanogaster (fruit fly): Elp1
  Caenorhabditis elegans (nematode): elpc-1
  Saccharomyces cerevisiae (budding yeast): IKI3
  Arabidopsis thaliana (thale cress): ABO1
  Rattus norvegicus (rat): Elp1
  Danio rerio (zebrafish): elp1
  Schizosaccharomyces pombe (fission yeast): elp1
  Oryza sativa japonica (Japanese rice): 4343611

Cross-references:
  COG: COG5290

References:
  Huang B et al. An early step in wobble uridine tRNA modification requires the Elongator complex. RNA 11:424-36 (2005) doi:10.1261/rna.7247705
